MNXR181859: aldehyde dehydrogenase [NAD(P)+]

Reaction: NADH (MNXM10) + all-cis-8,11,14,17-icosatetraenoic acid (MNXM8573) = Eicosanal (MNXM51868) + NAD(+) (MNXM8) + H2O (WATER)
Not balanced or not checked.
EC numbers: 1.2.1.5 (aldehyde dehydrogenase [NAD(P)(+)])

The same reaction in each source database:
- ModelSEED rxn36547 (aldehyde dehydrogenase [NAD(P)+]; ALDEHYDE-DEHYDROGENASE-NADORNOP+-RXN.c.metaexp.CPD-7882_CPD-8121_NAD_NADH; ALDH; aldehyde:NAD(P)+ oxidoreductase): H2O + NAD + eicosanal = NADH + 10 H+ + eicosatetraenoate
